Glycolithocholate
KEGG compound C15557
Also called: Glycolithocholic acid

Properties
Formula: C26H43NO4
Exact mass: 433.3192
Mol weight: 433.62

Reactions
3'-Phosphoadenylyl sulfate + Glycolithocholate <=> Adenosine 3',5'-bisphosphate + Sulfoglycolithocholate (R07287, EC 2.8.2.14)

Classification
Lipids > ST  Sterol lipids > ST05 Steroid conjugates > ST0503 Glycine conjugates

Cross-references
CAS: 474-74-8
PubChem: 17396549
ChEBI: 181179 37998
LIPIDMAPS: LMST05030009
J-GLOBAL: J258.541C
